Anti-cryptococcal activity of preussolides A and B, phosphoethanolamine-substituted 24-membered macrolides, and leptosin C from coprophilous isolates of Preussia typharum
Anti-cryptococcal activity of preussolides A and B, phosphoethanolamine-substituted 24-membered macrolides, and leptosin C from coprophilous isolates of Preussia typharum. Bruno Perlatti, et al. J Ind Microbiol Biotechnol. 2021 Dec;48(9-10):kuab022. PMC8788809, F5

A possible biosynthetic pathway for preussolides in Preussia typharum. Domain structure for the ptlmA polyketide is represented graphically.
